MNXR137551: Mycolic-Acid-Condensation

Reaction: cis-cyclopropane-methoxy-meroacid-1-AMP (MNXM11068) + Carboxy hexacosanoyl-CoA (MNXM2219) + H2O (WATER) = CO2 (MNXM13) + CoA (MNXM727276) + AMP (MNXM728294) + cis-cyclopropane-methoxy-meroacid-1-mycolate (MNXM8434)
Not balanced or not checked.
Compounds:
- cis-cyclopropane-methoxy-meroacid-1-AMP (MNXM11068; seedM:cpd16947)
- Carboxy hexacosanoyl-CoA (MNXM2219; biggM:chexccoa)
- H2O (WATER; mnx:WATER), H2O, charge 0, SMILES [H]O[H]
- CO2 (MNXM13; chebi:16526), CO2, charge 0, SMILES O=C=O
- CoA (MNXM727276; chebi:57287), C21H32N7O16P3S, charge -4, SMILES CC(C)(COP(=O)([O-])OP(=O)([O-])OC[C@H]1O[C@@H](N2C=NC3=C2N=CN=C3N)[C@H](O)[C@@H]1OP(=O)([O-])[O-])[C@@H](O)C(=O)NCCC(=O)NCCS
- AMP (MNXM728294; chebi:456215), C10H12N5O7P, charge -2, SMILES NC1=NC=NC2=C1N=CN2[C@@H]1O[C@H](COP(=O)([O-])[O-])[C@@H](O)[C@H]1O
- cis-cyclopropane-methoxy-meroacid-1-mycolate (MNXM8434; seedM:cpd16941)

The same reaction in each source database:
- ModelSEED rxn13510 (Mycolic-Acid-Condensation; MYCON3): H2O + carboxy hexacosanoyl-CoA + cis-cyclopropane-methoxy-meroacid-1-AMP = CoA + CO2 + AMP + cis-cyclopropane-methoxy-meroacid-1-mycolate
